CD320
Organism: Homo sapiens
Protein name: CD320 antigen

Receptors in cell-cell communication lists:
JAML (Junctional adhesion molecule-like): listed by CellPhoneDB v5, Cellinker (via LIANA), NicheNet v2, OmniPath ligrecextra; ligand-receptor; PMID 32589946
IGSF5 (Immunoglobulin superfamily member 5): listed by Cellinker (via LIANA), NicheNet v2
TMEM167A (Protein kish-A): listed by Cellinker (via LIANA), NicheNet v2
LRPAP1 (Alpha-2-macroglobulin receptor-associated protein): listed by NicheNet v2
ROR2 (Tyrosine-protein kinase transmembrane receptor ROR2): listed by NicheNet v2
SIGLEC7 (Sialic acid-binding Ig-like lectin 7): listed by NicheNet v2
TGFBR2 (TGF-beta receptor type-2): listed by NicheNet v1; predicted